# PPP6C
Organism: Homo sapiens
Modification: phosphorylation
Protein name: Serine/threonine-protein phosphatase 6 catalytic subunit

Substrates and sites (the sources may list a subunit or partner of the modifying enzyme):
MAP3K7: Thr187 [SIGNOR; PMID 17079228]